Xenobiotic detoxification enabled by EmrAB-TolC complex (E.coli)
Organism: Escherichia coli K-12
Type: Gene Ontology causal activity model
Feedback to curator: Fixed errors.

Steps, upstream to downstream:
1. transcription cis-regulatory region binding, enabled by MprA [PMID 10991887]
   input: EmrB [PMID 10991887]; EmrA [PMID 10991887]
   part of: negative regulation of DNA-templated transcription [PMID 8521301]
   indirectly negatively regulates (-) step 2 (efflux pump complex efflux transmembrane transporter activity) [PMID 10991887]

2. efflux transmembrane transporter activity, enabled by efflux pump complex (made of EmrA, EmrB, TolC) [PMID 15155734]
   nalidixic acid => nalidixic acid (located in extracellular region) [PMID 15228545]
   occurs in: cell envelope [PMID 15228545]
   part of: xenobiotic detoxification by transmembrane export across the cell outer membrane [PMID 15228545]

Gene products: EmrA, EmrB, MprA, TolC